Alterations of chemotherapeutic pharmacokinetic profiles by drug–drug interactions
PMC3533254
